S1a-S3a:*-S3a:S4a-S4a
KEGG reaction class RC03109 (atom-type changes at the reaction centre, the different atoms and the matched atoms)

## Substrate-product pairs
* Thiosulfate / Tetrathionate

## Reactions
* Tetrathionate + 2 e- <=> 2 Thiosulfate (R10150)
* 2 Thiosulfate + 2 Ferricytochrome c <=> Tetrathionate + 2 Ferrocytochrome c (R00029)
* Tetrathionate + H2O <=> Thiosulfate + Sulfur + Sulfate + H+ (R13400)
* 2 Thiosulfate + Decylubiquinone <=> Tetrathionate + Decylubiquinol (R07177)

## Pathways
* Sulfur metabolism (rn00920)
* Metabolic pathways (rn01100)
* Microbial metabolism in diverse environments (rn01120)

## Orthologs
* tetrathionate reductase subunit A (K08357)
* tetrathionate reductase subunit B (K08358)
* tetrathionate reductase subunit C (K08359)
